Organism: Shewanella woodyi (strain ATCC 51908 / MS32)

Sub-pathway: dUMP from dCTP (dUTP route)
Step 2 of 2: Deoxyuridine 5'-triphosphate nucleotidohydrolase, gene dut (Swoo_4563), UniProt B1KL07, EC 3.6.1.23
  dUTP + H2O = dUMP + diphosphate + H(+) [RHEA:10248]
  Cofactors: Mg(2+)
  Function: This enzyme is involved in nucleotide metabolism: it produces dUMP, the immediate precursor of thymidine nucleotides and it decreases the intracellular concentration of dUTP so that uracil cannot be incorporated into DNA.
  Evidence for the pathway: by sequence model

Pathway: dUMP biosynthesis (pyrimidine metabolism) in Shewanella woodyi (strain ATCC 51908 / MS32).
